MNXR207273: reaction in the MetaNetX namespace

Reaction: hydrogencarbonate (MNXM1094693) [side 1] + S-Glutathionyl-Ethacrynic-Acid (MNXM1372797) [side 1] + prostaglandin B1 (MNXM78287) [side 2] = hydrogencarbonate (MNXM1094693) [side 2] + S-Glutathionyl-Ethacrynic-Acid (MNXM1372797) [side 2] + prostaglandin B1 (MNXM78287) [side 1]
Mass and charge balanced. Transport between compartments.
Compounds:
- hydrogencarbonate (MNXM1094693; chebi:17544), CHO3, charge -1, SMILES [H]OC(=O)[O-]
- S-Glutathionyl-Ethacrynic-Acid (MNXM1372797; vmhM:HC02201), C23H25Cl2N3O9S, charge -1, SMILES C=C(CC)C(=O)C1=C(Cl)C(Cl)=C(OCC(=O)SC[C@H](N=C([O-])CCC(N)C([O])=O)C(O)=NCC(=O)O)C=C1
- prostaglandin B1 (MNXM78287; chebi:133393), C20H31O4, charge -1, SMILES CCCCC[C@H](O)/C=C/C1=C(CCCCCCC(=O)[O-])C(=O)CC1

The same reaction in each source database:
- VMH r2265: Bicarbonate [cytosol] + S-Glutathionyl-Ethacrynic-Acid [cytosol] + prostaglandin-b1 [extracellular] => Bicarbonate [extracellular] + S-Glutathionyl-Ethacrynic-Acid [extracellular] + prostaglandin-b1 [cytosol]
